Neostigmine
Rattus norvegicus, Comparative Toxicogenomics Database, MeSH D009388

Neostigmine results in increased expression of protein:
- Il10 (PMID 17872965)

Neostigmine results in increased activity of protein modified form:
- Pygl (PMID 1350317)

Neostigmine results in decreased expression of protein:
- Tnf (PMID 17872965)

Interactions in context:
- Phentolamine inhibits the reaction [Neostigmine results in increased activity of PYGL protein modified form] (PMID 1350317)

Effects on cell and tissue processes:
- Neostigmine results in increased glycogen catabolic process, in Liver (PMID 1350317)
- Phentolamine inhibits the reaction [Neostigmine results in increased glycogen catabolic process], in Liver (PMID 1350317)
- Neostigmine results in increased regulation of blood pressure, in Spinal Cord (PMID 1630594)
- Neostigmine results in increased regulation of heart rate, in Spinal Cord (PMID 1630594)
- Neostigmine results in decreased regulation of organ growth, in Heart (PMID 17872965)
